Glycine biosynthesis in Thermococcus onnurineus (strain NA1)

Class: Amino-acid biosynthesis

Sub-pathway: glycine from L-serine
Step 1 of 1: Serine hydroxymethyltransferase, gene glyA (TON_0821), UniProt B6YVY6, EC 2.1.2.-
  Cofactors: pyridoxal 5'-phosphate
  Location: Cytoplasm
  Function: Catalyzes the reversible interconversion of serine and glycine with a modified folate serving as the one-carbon carrier. Also exhibits a pteridine-independent aldolase activity toward beta-hydroxyamino acids, producing glycine and aldehydes, via a retro-aldol mechanism.
  Evidence for the pathway: by sequence model
